arsenic detoxification (bacteria)

Organism: Escherichia coli K-12 MG1655
Source: EcoCyc 27.1

Reaction steps:
1. arsenate [out] + ATP [in] + H2O [in] => arsenate [in] + ADP [in] + phosphate [in] + H+ [in] (EC 7.3.2.1; RXN-22326; location: inner membrane (sensu Gram-negative Bacteria))
   enzyme: phsophate ABC transporter, encoded by pstS (b3728) + pstC (b3727) + pstA (b3726) + pstB (b3725)
2. arsenate [out] + H+ [out] => H+ [in] + arsenate [in] (TRANS-RXN0-550; location: inner membrane (sensu Gram-negative Bacteria))
   enzyme: metal phosphate:H+ symporter PitA, encoded by pitA (b3493); evidence: experimental, PMID 328484, 6998959
   enzyme: metal phosphate:H+ symporter PitB, encoded by pitB (b2987); evidence: experimental, PMID 328484, 6998959
3. arsenate + glutathione + a reduced glutaredoxin + 2 H+ => As(OH)3 + a [glutaredoxin]-glutathione disulfide + H2O (EC 1.20.4.1; RXN-982)
   enzyme: arsenate reductase, encoded by arsC (b3503); Km arsenate 8000 µM; evidence: computational, PMID 7860609
   follows step 1
4. H+ [out] + As(OH)3 [in] => H+ [in] + As(OH)3 [out] (RXN-22385; location: inner membrane (sensu Gram-negative Bacteria))
   enzyme: arsenite:H+ antiporter, encoded by arsB (b3502); evidence: computational, experimental, PMID 14970228, 7860609

Genes (12): pstS, pstC, pstA, pstB, pitA, pitB, arsC, arsB, grxA, nrdH, grxB, grxC

Identifier: PWY-4621-1
Pathway class: Arsenic Compound Detoxification
Linked pathways: arsenite -> H+ [out] + arsenite [in] => H+ [in] + arsenite [out]

Summary:
General Background

While the jury is still out about whether Napoleon Bonaparte died of arsenic poisoning or cancer [PMID 367316, 6750413], it is agreed by all that arsenic is a potent toxin. Indeed, the results of exposure to high arsenic concentration in drinking water in West Bengal, India, and Bangladesh are considered by some to be the worst public health disaster in recent history [PMID 15276412]. The form of arsenic influences the type and severity of toxicity. Arsenate (AsV) is a structural analog of phosphate, and inhibits phosphorylation processes. For example, ADP-arsenate spontaneously hydrolyzes, resulting in uncoupling of oxidative phosphorylation [PMID 518594], while arsenite (AsIII) has a very high affinity for thiol groups, and thus binds to and inhibits many key enzymes that have thiol groups in their active sites. In addition, inorganic arsenic is a potent carcinogen [PMID 12505313].

Arsenate enters the cell via the phosphate transport systems, such as the E. coli metal phosphate:H+ symporter PitA and Pst systems. Both prokaryotes and eukaryotes reduce intracellular arsenate to arsenite. However, while prokaryotes can pump arsenite out of the cell by using a dedicated pump, multicellular organisms require other means of getting rid of the metal. Certain mammals, including humans, continue by methylating the arsenite to several methylated forms that are excreted from the organism in the urine (see arsenic detoxification (mammals)).

About This Pathway

Most microorganisms are able to detoxify arsenic species by pumping them out of the cell. This cytoplasmic detoxification system involves the arsC-encoded cytoplasmic arsenate reductase, which reduces arsenate to arsenite, and an efficient arsenite efflux pump consisting of a two-component ATPase complex. The arsA gene product is a soluble ATPase subunit, while the arsB product is an integral membrane protein. Arsenite is the preferred substrate of ArsB, as well as an activator of ArsA ATPase activity. In many cases arsB and arsC are found in an operon without an arsA gene [PMID 12165430].

ArsC cytoplasmic arsenate reductases are found widely in microbes, and are found in almost all organisms with a genome larger than 2 Mb [PMID 15691908]. There are three different clades of ArsC proteins in bacteria, which share no sequence similarity. The first clade includes the glutathione-glutaredoxin-coupled enzymes, and is found in many Gram-negative bacteria, as well as carried on many plasmids. The second clade consists of glutathione-only dependent enzymes, and is found only in yeast, while the third clade consists of thioredoxin-dependent enzymes, and is found in Gram-positive bacteria, as well as many Gram-negative proteobacteria. In addition, archaebacteria also possess ArsC reductases. The archaeal genes are closest to those of Gram-positive bacteria [PMID 15691908].
